Text mining of the figure suggests these Homo sapiens genes: CD47, CD36, ID1

Caption: Proposed rES/ID1/TSP-1 signaling pathway. In the absence of rES, ID1 regulates growth factor (BMP and TGF-β) signaling by acting as a transcriptional repressor via dimerization with other basic helix–loop–helix transcription factors. This results in maintenance of vascular homeostasis via regulation of PEC proliferation, migration, and activation; via alterations in endothelial progenitor cell migration and proliferation; and via modification of the vascular smooth muscle cell (SMC) phenotype. In our proposed pathway, in the presence of rES, ID1 is degraded via the proteasome, alleviating transcriptional repression of ID1 target genes, including THBS1. Increased TSP-1 protein expression promotes PEC apoptosis, inhibits migration and proliferation, and conversely promotes SMC proliferation. TSP-1 has also been implicated in TGF-β activation, regulation of nitric oxide (NO) signaling, and promoting reactive oxygen species (ROS), all of which are pathways implicated in the molecular pathobiology of pulmonary arterial hypertension. BMP = bone morphogenetic protein; EC = endothelial cell; PASMC = pulmonary artery vascular smooth muscle cells; TGF-β = transforming growth factor-β; VEGF = vascular endothelial growth factor.
Paper: Functional Impact of Human Genetic Variants of COL18A1/Endostatin on Pulmonary Endothelium. Alice M. Goyanes, et al. Am J Respir Cell Mol Biol. 2020 Apr;62(4):524-534. PMC7110972, F7
Pathway figure: Proposed rES/ID1/TSP-1 signaling pathway
